RHEA:31359: nitrilotriacetate monooxygenase

Enzyme classification: EC 1.14.14.10, nitrilotriacetate monooxygenase
Equation: nitrilotriacetate + FMNH2 + O2 = aminodiacetate + FMN + glyoxylate + H2O
Left side:
- nitrilotriacetate [nitrilotriacetate(3−)]: CHEBI:25548; formula C6H6NO6, charge -3; SMILES O=C([O-])CN(CC(=O)[O-])CC(=O)[O-]
- FMNH2 [FMNH2(2−)]: CHEBI:57618; formula C17H21N4O9P, charge -2; SMILES Cc1cc2c(cc1C)N(C[C@H](O)[C@H](O)[C@H](O)COP(=O)([O-])[O-])c1[nH]c(=O)[nH]c(=O)c1N2
- O2 [dioxygen]: CHEBI:15379; formula O2, charge 0; SMILES O=O
Right side:
- aminodiacetate [ammoniodiacetate]: CHEBI:62745; formula C4H6NO4, charge -1; SMILES O=C([O-])C[NH2+]CC(=O)[O-]
- FMN [FMN(3−)]: CHEBI:58210; formula C17H18N4O9P, charge -3; SMILES Cc1cc2nc3c(=O)[n-]c(=O)nc-3n(C[C@H](O)[C@H](O)[C@H](O)COP(=O)([O-])[O-])c2cc1C
- glyoxylate: CHEBI:36655; formula C2HO3, charge -1; SMILES O=CC(=O)[O-]
- H2O [water]: CHEBI:15377; formula H2O, charge 0; SMILES O
Reaction SMILES (left to right): O=C([O-])CN(CC(=O)[O-])CC(=O)[O-].CC1=C(C)C=C2C(=C1)NC1=C(NC(=O)NC1=O)N2C[C@H](O)[C@H](O)[C@H](O)COP(=O)([O-])[O-].O=O>>O=C([O-])C[NH2+]CC(=O)[O-].CC1=C(C)C=C2C(=C1)/N=C1/C(=O)[N-]C(=O)N=C1N2C[C@H](O)[C@H](O)[C@H](O)COP(=O)([O-])[O-].[H]C(=O)C(=O)[O-].[H]O[H]
Status: approved, chemically balanced.
Gene Ontology function: GO:0018529 nitrilotriacetate monooxygenase activity
Cross-references: MetaCyc RXN-9508; KEGG R09798

Enzymes curated in Swiss-Prot (1 proteins, 1 organisms):
- Aminobacter aminovorans (Chelatobacter heintzii): ntaA, Nitrilotriacetate monooxygenase component A (P54989; experimental; PMID:1735711, PMID:9023192)

Literature: PMID:9023192, PMID:1735711, PMID:8892809
